MNXR195036: reaction in the MetaNetX namespace

Reaction: acetyl-CoA (MNXM1104266) + Acetyl-CoA synthetase (MNXM1137359) = acetylated Acetyl-CoA synthetase (MNXM1137358) + CoA (MNXM727276)
Not balanced or not checked.
Compounds:
- acetyl-CoA (MNXM1104266; chebi:57288), C23H34N7O17P3S, charge -4, SMILES CC(=O)SCCNC(=O)CCNC(=O)[C@H](O)C(C)(C)COP(=O)([O-])OP(=O)([O-])OC[C@H]1O[C@@H](N2C=NC3=C2N=CN=C3N)[C@H](O)[C@@H]1OP(=O)([O-])[O-]
- Acetyl-CoA synthetase (MNXM1137359; sabiorkM:31769)
- acetylated Acetyl-CoA synthetase (MNXM1137358; sabiorkM:31768)
- CoA (MNXM727276; chebi:57287), C21H32N7O16P3S, charge -4, SMILES CC(C)(COP(=O)([O-])OP(=O)([O-])OC[C@H]1O[C@@H](N2C=NC3=C2N=CN=C3N)[C@H](O)[C@@H]1OP(=O)([O-])[O-])[C@@H](O)C(=O)NCCC(=O)NCCS
EC numbers: 2.3.1

The same reaction in each source database:
- SABIO-RK 15623: Acetyl-CoA + Acetyl-CoA synthetase = Coenzyme A + acetylated Acetyl-CoA synthetase
